Cytochrome c oxidase subunit 1 (gene MT-CO1, UniProt P00395, HMDBP01630); also called Cytochrome c oxidase polypeptide I

Organism: Homo sapiens
EC: 7.1.1.9
Location: Mitochondrion inner membrane; Multi-pass membrane protein
General function: Involved in iron ion binding
Specific function: Cytochrome c oxidase is the component of the respiratory chain that catalyzes the reduction of oxygen to water. Subunits 1-3 form the functional core of the enzyme complex. CO I is the catalytic subunit of the enzyme. Electrons originating in cytochrome c are transferred via the copper A center of subunit 2 and heme A of subunit 1 to the bimetallic center formed by heme A3 and copper B.
Domains: COX1 (PF00115)

Reactions:
ferrocytochrome c + Oxygen + Hydrogen Ion = ferricytochrome c + Water (experimental data)

Pathways:
Alzheimer disease (map05010); Cardiac muscle contraction (map04260); Huntington disease (map05016); Oxidative phosphorylation (map00190); Parkinson disease (map05012)

Associated metabolites:
Copper; Heme; Fe2+; Oxygen; Water; Cholic acid (PMID 10592235); Hydrogen Ion

Gene Ontology:
Biological process: response to electrical stimulus; cerebellum development; mitochondrial electron transport, cytochrome c to oxygen; small molecule metabolic process; aerobic respiration; aging; response to copper ion; response to oxidative stress
Cellular component: integral to membrane; mitochondrial inner membrane; respiratory chain
Component: integral to membrane; intrinsic to membrane; membrane part; cell part
Function: cation binding; electron carrier activity; ion binding; metal ion binding; binding; transition metal ion binding; iron ion binding; heme binding
Molecular function: heme binding; iron ion binding; electron carrier activity; cytochrome-c oxidase activity
Process: metabolic process; energy derivation by oxidation of organic compounds; cellular metabolic process; cellular respiration; aerobic respiration; generation of precursor metabolites and energy

References:
PMID 7219534, PMID 7530363, PMID 12949126, PMID 11130070, PMID 12840039, PMID 14760490, PMID 6260957, PMID 1757091, PMID 1322638, PMID 9389715, PMID 9851701, PMID 10980727, PMID 12140182, PMID 16284789